Relations of Homo sapiens FHL3 in Comparative Toxicogenomics Database, through Pathway Commons
Gene-to-gene relations here were derived automatically, often by joining two papers through a shared chemical. They need not mean that one gene acts on the other.

FHL3 has its expression controlled by TGFB1 [PMID 30165855].
FHL3 is affected by 17beta-estradiol [PMID 30165855]; 2-methylcholine [PMID 21179406]; 5-fluorouracil [PMID 17039268]; Aflatoxin B2 alpha [PMID 30157460]; N(alpha)-methyl-L-tryptophan [PMID 31054353]; aflatoxin B1 [PMID 22100608]; all-trans-retinoic acid [PMID 33167477]; aristolochic acid A [PMID 33212167]; azathioprine [PMID 22623647]; benzo[a]pyrene [PMID 27901495, 32234424]; bisphenol A [PMID 31601247, 33376534]; cisplatin [PMID 27594783]; cobalt dichloride [PMID 19320972]; copper(II) chloride [PMID 17211630]; copper(II) sulfate [PMID 19549813]; cyclosporin A [PMID 25562108]; diazinon [PMID 22964155]; dicrotophos [PMID 28302478]; fulvestrant [PMID 31601247]; hydrogen peroxide [PMID 18951874]; ivermectin [PMID 32959892]; methylarsonous acid [PMID 24625837]; sunitinib [PMID 31533062]; temozolomide [PMID 31758290]; testosterone [PMID 33359661].
FHL3 is affected by theophylline [PMID 18951874].